Automatic matches of the figure's words to Homo sapiens gene names (unchecked): CA4, ATF4, KEAP1

Caption: Mitochondria-to-nuclear retrograde signaling pathways in mammals. Mitochondrial respiration produces intrinsic ROS, which is eliminated by endogenous antioxidants. Various stresses produce deleterious excess ROS and cause mitochondrial dysfunction that results in the declined synthesis of ATP and mitochondrial metabolites, loss of mitochondrial membrane potential and Ca2+ release, accumulation of unfolded protein and further production of ROS. Energetic stress activates AMPK and induces expression of PGC1α- and FOXO-regulated genes that are involved in mitochondrial biogenesis and mtDNA replication.(,) Increased cytoplasmic Ca2+ stimulates glycolysis and Ca2+ uptake by activating CaMK and Cn. CaMK activates gene expression by CREB phosphorylation and by the activation of the AMPK-regulated pathway, whereas Cn activates NF-κB- and NFAT-dependent gene expression. Additionally, mtDNA depletion, mitochondrial chaperone inhibition, or mitochondrial protease inhibition induce the expression of mitochondrial chaperonins, known as UPRMT, in nematodes, although the molecular mechanism is not fully clarified in mammals. ATF4 is activated in response to mitochondrial ROS production via PERK and/or GCN2 to upregulate chaperone expression, amino acid synthesis and antioxidant synthesis. Increased cytoplasmic ROS activates Nrf2 and induces antioxidant gene expression. AMPK, AMP-activated protein kinase; ATF4, activating transcription factor 4; CaMK, calmodulin kinase; Cn, calcineurin; CREB, cAMP response element-binding protein; FOXO, forkhead box O; NFAT, nuclear factor of activated T-cells; NF-κB, nuclear factor-κB; PGC1α, PPARγ coactivator 1α; ROS, reactive oxygen species.
Paper: Role of the ISR-ATF4 pathway and its cross talk with Nrf2 in mitochondrial quality control. Shuya Kasai, et al. J Clin Biochem Nutr. 2019 Jan;64(1):1-12. PMC6348405, F1
Pathway figure: Mitochondria-to-nuclear retrograde signaling pathways in mammals
